Kinetic measurements of one enzymatic reaction
Homo sapiens: Hexosyltransferases (EC 2.4.1), B3GALNT2 (Q8NCR0). Source: A novel human beta1,3-N-acetylgalactosaminyltransferase that synthesizes a unique carbohydrate structure, GalNAcbeta1-3GlcNAc (PMID 14724282).
  forward direction; recombinant; pH 7.4, 37 °C; Km(UDP-N-acetylgalactosamine) 5.4e-06 M, Km(N-Acetylglucosamine-beta-benzyl) 0.011 M

Reaction: UDP-N-acetylgalactosamine + N-Acetylglucosamine-beta-benzyl <-> UDP + N-Acetylgalactosamine-beta(1-3)-N-acetylglucosamine-O-benzyl (SABIO-RK)